Olfr675 (MGI:MGI:3030509)
GO-CAM causal activity model. Organism: Mus musculus.

Annotated activities:
- Or52e8b acts causally upstream of or within G protein-coupled receptor signaling pathway [PMID 14611657]
- Or52e8b acts causally upstream of or within sensory perception of smell [PMID 14611657]
- Or52e8b has olfactory receptor activity [PMID 14611657]
Other statements:
- Or52e8b (located in membrane) [PMID 14611657]